TICRR: pathway-derived functional interactions
Reactome functional interaction network. Organism: Homo sapiens.

TICRR is acted on by [catalysis] CCNA2, CDK1.